MNXR162013: Phospholipid: diacylglycerol acyltransferase (16:0/16:1(9Z)/16:0)

Reaction: 1,2-Diacyl-sn-glycerol(16:0/16:1(9Z)) + Phosphatidylcholine(16:0/16:0) = 1-16:0-2-lysophosphatidylcholine + Triacylglycerol (16:0/16:1(9Z)/16:0)
Not balanced or not checked.
Compounds:
- 1,2-Diacyl-sn-glycerol(16:0/16:1(9Z)) (MNXM1091511; biggM:12dgr1601619Z)
- Phosphatidylcholine(16:0/16:0) (MNXM1093717; biggM:pc160)
- 1-16:0-2-lysophosphatidylcholine (MNXM1091649; biggM:1agpc160)
- Triacylglycerol (16:0/16:1(9Z)/16:0) (MNXM1094176; biggM:tag1601619Z160)

The same reaction in each source database:
- BiGG PLDAGAT_PALM_HDE_PALM_PC_2_c (Phospholipid: diacylglycerol acyltransferase (16:0/16:1(9Z)/16:0)): 1-16:0-2-lysophosphatidylcholine + Triacylglycerol (16:0/16:1(9Z)/16:0) = 1,2-Diacyl-sn-glycerol(16:0/16:1(9Z)) + Phosphatidylcholine(16:0/16:0)
